SREBF and miR33 in cholesterol and lipid homeostasis
Organism: Homo sapiens. WikiPathways WP2011.
Classified as: transcription pathway; cholesterol metabolic pathway; homeostasis pathway

This pathway describes transcription factor-microRNA circuits governing cholesterol and lipid homeostasis. It is based on a seminar by Dr. Anders Näär.

Proteins on this pathway have targeted assays available via the CPTAC Assay Portal.

Steps of the pathway:
- SIRT1 -> PPARA
- SIRT1 -> PPARGC1A
- SIRT1 -> NR1H3
- SIRT1 -| SREBF1
- SIRT1 -> SIRT6
- SIRT6 -| SREBF1
- (MIR33A, MIR33B) -| ABCA1
- (MIR33A, MIR33B) -| SIRT6
- (MIR33A, MIR33B) -| PRKAA1
- MTOR -> (SREBF1, SREBF2)
- (SREBF1, SREBF2) -> HMGCR (Transcription Factor)
- (SREBF1, SREBF2) -> HMGCS1 (Transcription Factor)
- (SREBF1, SREBF2) -> LDLR (Transcription Factor)
- (SREBF1, SREBF2) -> SCD
- (SREBF1, SREBF2) -> FASN
- (SREBF1, SREBF2) <-> MED15

Gene products (18): SREBF1, PPARGC1A, FASN, SIRT6, HMGCR, SIRT1, MTOR, SCD, NR1H3, PPARA, MIR33A, MED15, SREBF2, MIR33B, HMGCS1, LDLR, ABCA1, PRKAA1

References:
- Cunningham JT et al. (2007) mTOR controls mitochondrial oxidative function through a YY1-PGC-1alpha transcriptional complex. Nature. PMID 18046414
- Gerin I et al. (2010) Expression of miR-33 from an SREBP2 intron inhibits cholesterol export and fatty acid oxidation. J Biol Chem. PMID 20732877
- Rodgers JT et al. (2007) Fasting-dependent glucose and lipid metabolic response through hepatic sirtuin 1. Proc Natl Acad Sci U S A. PMID 17646659
- Kim D et al. (2007) SIRT1 deacetylase protects against neurodegeneration in models for Alzheimer's disease and amyotrophic lateral sclerosis. EMBO J. PMID 17581637
- Horie T et al. (2010) MicroRNA-33 encoded by an intron of sterol regulatory element-binding protein 2 (Srebp2) regulates HDL in vivo. Proc Natl Acad Sci U S A. PMID 20855588
- Yang F et al. (2006) An ARC/Mediator subunit required for SREBP control of cholesterol and lipid homeostasis. Nature. PMID 16799563
- Walker AK et al. (2010) Conserved role of SIRT1 orthologs in fasting-dependent inhibition of the lipid/cholesterol regulator SREBP. Genes Dev. PMID 20595232
- Gerhart-Hines Z et al. (2007) Metabolic control of muscle mitochondrial function and fatty acid oxidation through SIRT1/PGC-1alpha. EMBO J. PMID 17347648
- Joseph T Rodgers et al. (2007) Receptor feasts on sugar and cholesterol Nature Medicine. PMID 17290267